Curated chemical-gene interactions, Comparative Toxicogenomics Database
Organism: Mus musculus

The compound results in increased expression of mRNA:
- Egr1 (PMID 18427989)

Interactions in context:
- 3-((3,5-bis(trifluoromethyl)phenyl)methyloxy)-2-phenylpiperidine inhibits the reaction [the compound inhibits the reaction [ginsenoside Re inhibits the reaction [PDYN gene mutant form promotes the reaction [Methamphetamine results in increased expression of AIF1 protein]]]] (PMID 29467000)
- the compound inhibits the reaction [ginsenoside Re inhibits the reaction [PDYN gene mutant form promotes the reaction [Methamphetamine results in increased expression of AIF1 protein]]] (PMID 29467000)
- 3-((3,5-bis(trifluoromethyl)phenyl)methyloxy)-2-phenylpiperidine inhibits the reaction [the compound inhibits the reaction [ginsenoside Re inhibits the reaction [PDYN gene mutant form promotes the reaction [Methamphetamine results in increased expression of BAX protein]]]] (PMID 29467000)
- the compound inhibits the reaction [ginsenoside Re inhibits the reaction [PDYN gene mutant form promotes the reaction [Methamphetamine results in increased expression of BAX protein]]] (PMID 29467000)
- 3-((3,5-bis(trifluoromethyl)phenyl)methyloxy)-2-phenylpiperidine inhibits the reaction [the compound inhibits the reaction [ginsenoside Re inhibits the reaction [PDYN gene mutant form promotes the reaction [Methamphetamine results in decreased expression of BCL2 protein]]]] (PMID 29467000)
- the compound inhibits the reaction [ginsenoside Re inhibits the reaction [PDYN gene mutant form promotes the reaction [Methamphetamine results in decreased expression of BCL2 protein]]] (PMID 29467000)
- 3-((3,5-bis(trifluoromethyl)phenyl)methyloxy)-2-phenylpiperidine inhibits the reaction [the compound inhibits the reaction [ginsenoside Re inhibits the reaction [PDYN gene mutant form promotes the reaction [Methamphetamine results in increased cleavage of CASP3 protein]]]] (PMID 29467000)
- the compound inhibits the reaction [ginsenoside Re inhibits the reaction [PDYN gene mutant form promotes the reaction [Methamphetamine results in increased cleavage of CASP3 protein]]] (PMID 29467000)
- the compound inhibits the reaction [U 69593 results in increased phosphorylation of MAPK1 protein] (PMID 16954126)
- the compound inhibits the reaction [U 69593 results in increased phosphorylation of MAPK3 protein] (PMID 16954126)
- the compound binds to and results in decreased activity of OPRK1 protein (PMID 18385270)
- 3-((3,5-bis(trifluoromethyl)phenyl)methyloxy)-2-phenylpiperidine inhibits the reaction [the compound inhibits the reaction [ginsenoside Re inhibits the reaction [PDYN gene mutant form promotes the reaction [Methamphetamine results in decreased expression of TH protein]]]] (PMID 29467000)
- the compound inhibits the reaction [ginsenoside Re inhibits the reaction [PDYN gene mutant form promotes the reaction [Methamphetamine results in decreased expression of TH protein]]] (PMID 29467000)
- the compound inhibits the reaction [ginsenoside Re inhibits the reaction [Methamphetamine results in increased expression of TAC1 mRNA]] (PMID 29467000)
- the compound inhibits the reaction [ginsenoside Re inhibits the reaction [Methamphetamine results in increased expression of TAC1 protein modified form]] (PMID 29467000)

Effects on cell and tissue processes:
- [the compound binds to and results in decreased activity of OPRK1 protein] inhibits the reaction [Morphine results in increased cell population proliferation], in Mesangial Cells, Cells, Cultured (PMID 18385270)
- 3-((3,5-bis(trifluoromethyl)phenyl)methyloxy)-2-phenylpiperidine inhibits the reaction [the compound inhibits the reaction [ginsenoside Re inhibits the reaction [PDYN gene mutant form promotes the reaction [Methamphetamine results in increased dopamine metabolic process]]]], in Corpus Striatum (PMID 29467000)
- 3-((3,5-bis(trifluoromethyl)phenyl)methyloxy)-2-phenylpiperidine inhibits the reaction [the compound inhibits the reaction [ginsenoside Re inhibits the reaction [PDYN gene mutant form promotes the reaction [[Methamphetamine results in increased dopamine metabolic process] which results in decreased abundance of Dopamine]]]], in Corpus Striatum (PMID 29467000)
- 3-((3,5-bis(trifluoromethyl)phenyl)methyloxy)-2-phenylpiperidine inhibits the reaction [the compound inhibits the reaction [ginsenoside Re inhibits the reaction [PDYN gene mutant form promotes the reaction [[Methamphetamine results in increased dopamine metabolic process] which results in increased abundance of Dopamine metabolite]]]], in Corpus Striatum (PMID 29467000)
- the compound inhibits the reaction [ginsenoside Re inhibits the reaction [PDYN gene mutant form promotes the reaction [Methamphetamine results in increased dopamine metabolic process]]], in Corpus Striatum (PMID 29467000)
- the compound inhibits the reaction [ginsenoside Re inhibits the reaction [PDYN gene mutant form promotes the reaction [[Methamphetamine results in increased dopamine metabolic process] which results in decreased abundance of Dopamine]]], in Corpus Striatum (PMID 29467000)
- the compound inhibits the reaction [ginsenoside Re inhibits the reaction [PDYN gene mutant form promotes the reaction [[Methamphetamine results in increased dopamine metabolic process] which results in increased abundance of Dopamine metabolite]]], in Corpus Striatum (PMID 29467000)
- 3-((3,5-bis(trifluoromethyl)phenyl)methyloxy)-2-phenylpiperidine inhibits the reaction [the compound inhibits the reaction [ginsenoside Re inhibits the reaction [PDYN gene mutant form promotes the reaction [Methamphetamine results in increased lipid oxidation]]]], in Corpus Striatum (PMID 29467000)
- 3-((3,5-bis(trifluoromethyl)phenyl)methyloxy)-2-phenylpiperidine inhibits the reaction [the compound inhibits the reaction [ginsenoside Re inhibits the reaction [PDYN gene mutant form promotes the reaction [[Methamphetamine results in increased lipid oxidation] which results in increased abundance of 4-hydroxy-2-nonenal]]]], in Corpus Striatum (PMID 29467000)
- the compound inhibits the reaction [ginsenoside Re inhibits the reaction [PDYN gene mutant form promotes the reaction [Methamphetamine results in increased lipid oxidation]]], in Corpus Striatum (PMID 29467000)
- the compound inhibits the reaction [ginsenoside Re inhibits the reaction [PDYN gene mutant form promotes the reaction [[Methamphetamine results in increased lipid oxidation] which results in increased abundance of 4-hydroxy-2-nonenal]]], in Corpus Striatum (PMID 29467000)
- 3-((3,5-bis(trifluoromethyl)phenyl)methyloxy)-2-phenylpiperidine inhibits the reaction [the compound inhibits the reaction [ginsenoside Re inhibits the reaction [PDYN gene mutant form promotes the reaction [Methamphetamine results in increased positive regulation of reactive oxygen species biosynthetic process]]]], in Corpus Striatum (PMID 29467000)
- the compound inhibits the reaction [ginsenoside Re inhibits the reaction [PDYN gene mutant form promotes the reaction [Methamphetamine results in increased positive regulation of reactive oxygen species biosynthetic process]]], in Corpus Striatum (PMID 29467000)
- 3-((3,5-bis(trifluoromethyl)phenyl)methyloxy)-2-phenylpiperidine inhibits the reaction [the compound inhibits the reaction [ginsenoside Re inhibits the reaction [PDYN gene mutant form promotes the reaction [Methamphetamine results in increased protein oxidation]]]], in Corpus Striatum (PMID 29467000)
- the compound inhibits the reaction [ginsenoside Re inhibits the reaction [PDYN gene mutant form promotes the reaction [Methamphetamine results in increased protein oxidation]]], in Corpus Striatum (PMID 29467000)
- [cyprodime co-treated with the compound] inhibits the reaction [methyl 2-(3-ethyl-9-fluoro-7a-hydroxy-8-methoxy-1,2,3,4,6,7,7a,12,12a,12b-decahydroindolo(2,3-a)quinolizin-2-yl)-3-methoxyacrylate affects smooth muscle contraction], in Vas Deferens (PMID 24345467)
- naltrindole promotes the reaction [[cyprodime co-treated with the compound] inhibits the reaction [methyl 2-(3-ethyl-9-fluoro-7a-hydroxy-8-methoxy-1,2,3,4,6,7,7a,12,12a,12b-decahydroindolo(2,3-a)quinolizin-2-yl)-3-methoxyacrylate affects smooth muscle contraction]], in Vas Deferens (PMID 24345467)

Compound: norbinaltorphimine (MeSH C051844)
